Cassinine
KEGG compound C09934

Properties:
- Formula: C44H51NO17
- Exact mass: 865.3157
- Mol weight: 865.87

Cross-references:
- CAS: 62948-58-7
- PubChem: 12120
- KNApSAcK: C00001966
- NIKKAJI: J39.147F
